sulfazecin biosynthesis (MetaCyc pathway; reactions matched in BKMS-react)

- N-(2-amino-2-carboxyethyl)-L-glutamate synthase (EC 2.5.1.140): O-phospho-L-serine + L-glutamate = N-[(2S)-2-amino-2-carboxyethyl]-L-glutamate + phosphate
   note: natural substrates
   ids: MetaCyc RXN-18395; BRENDA BR52061
- L-serine kinase (ATP) (EC 2.7.1.225): ATP + L-serine = ADP + O-phospho-L-serine
   note: natural substrates
   ids: MetaCyc RXN-19819; SABIO-RK 16166; BRENDA BR52693
- L-alanine---[L-alanyl-carrier protein] ligase (EC 6.2.1.67); no enzyme assigned: ATP + L-alanine = diphosphate + (L-alanyl)adenylate
   note: natural substrates
   ids: MetaCyc RXN-17190; BRENDA BR53253
-  (EC 2.1.1.M98): S-adenosyl-L-methionine + demethylsulfazecin = sulfazecin + S-adenosyl-L-homocysteine + H+
   note: natural substrates
   ids: MetaCyc RXN-23277
-  (EC 1.14.11.M37): demethoxysulfazecin + dioxygen + 2-oxoglutarate = demethylsulfazecin + succinate + CO2
   note: natural substrates
   ids: MetaCyc RXN-23278
-  (EC 2.8.2.M5): D-glutamyl-gamma-D-alanyl-L-2,3-diaminopropanoyl-[SulM L-2,3-diaminopropanoate-carrier protein domain] + 3'-phosphoadenylyl-sulfate = D-glutamyl-gamma-D-alanyl-N-sulfo-L-2,3-diaminopropanoyl-[SulM L-2,3-diaminopropanoate-carrier protein domain] + adenosine 3,5'-bisphosphate + H+
   note: natural substrates, protein
   ids: MetaCyc RXN-23279
- no enzyme assigned: D-glutamate + ATP + H+ = (D-glutamyl)adenylate + diphosphate
   note: natural substrates
   ids: MetaCyc RXN-23280
- N-[(2S)-2-amino-2-carboxyethyl]-L-glutamate dehydrogenase (EC 1.5.1.51): N-[(2S)-2-amino-2-carboxyethyl]-L-glutamate + NAD+ + H2O = 2-oxoglutarate + L-2,3-diaminopropanoate + NADH + H+
   note: natural substrates
   ids: MetaCyc RXN-18393; BRENDA BR51928
- no enzyme assigned: (L-alanyl)adenylate + [SulM alanyl-carrier protein domain] = L-alanyl-[SulM alanyl-carrier protein domain] + AMP + H+
   note: natural substrates, protein
   ids: MetaCyc RXN-23290
- no enzyme assigned: D-glutamyl-gamma-D-alanyl-N-sulfo-L-2,3-diaminopropanoyl-[SulM L-2,3-diaminopropanoate-carrier protein domain] = demethoxysulfazecin + [SulM L-2,3-diaminopropanoate-carrier protein domain]
   note: natural substrates, protein
   ids: MetaCyc RXN-23288
- no enzyme assigned: (D-glutamyl)adenylate + holo-[D-glutamyl-carrier protein] = D-glutamyl-[D-glutamyl-carrier protein] + AMP + H+
   note: natural substrates, protein
   ids: MetaCyc RXN-23281
- no enzyme assigned: L-2,3-diaminopropanoate + ATP + H+ = (L-2,3-diaminopropanoatel)adenylate + diphosphate
   note: natural substrates
   ids: MetaCyc RXN-23285
- no enzyme assigned: L-alanyl-[SulM alanyl-carrier protein domain] = D-alanyl-[SulM alanyl-carrier protein domain]
   note: natural substrates, protein
   ids: MetaCyc RXN-23291
- no enzyme assigned: (L-2,3-diaminopropanoatel)adenylate + [SulM L-2,3-diaminopropanoate-carrier protein domain] = L-2,3-diaminopropanoyl-[SulM L-2,3-diaminopropanoate-carrier protein domain] + AMP + H+
   note: natural substrates, protein
   ids: MetaCyc RXN-23286
- no enzyme assigned: D-alanyl-[SulM alanyl-carrier protein domain] + D-glutamyl-[D-glutamyl-carrier protein] = D-glutamyl-gamma-D-alanyl-[SulM alanyl-carrier protein domain] + holo-[D-glutamyl-carrier protein] + H+
   note: natural substrates, protein
   ids: MetaCyc RXN-23284
- no enzyme assigned: D-glutamyl-gamma-D-alanyl-[SulM alanyl-carrier protein domain] + L-2,3-diaminopropanoyl-[SulM L-2,3-diaminopropanoate-carrier protein domain] = D-glutamyl-gamma-D-alanyl-L-2,3-diaminopropanoyl-[SulM L-2,3-diaminopropanoate-carrier protein domain] + [SulM alanyl-carrier protein domain] + H+
   note: natural substrates, protein
   ids: MetaCyc RXN-23287
Gene names in square brackets are Swiss-Prot proteins with that EC number.